Curated chemical-gene interactions, Comparative Toxicogenomics Database
Organism: Mus musculus

The compound results in increased expression of protein modified form:
- Casp3 (PMID 34654991)

Interactions in context:
- Paclitaxel inhibits the reaction [the compound results in increased expression of CASP3 protein modified form] (PMID 34654991)
- the compound promotes the reaction [Diclofenac results in decreased activity of CAT protein] (PMID 31332906)
- the compound promotes the reaction [Cisplatin results in increased expression of HAVCR1 mRNA] (PMID 24001450)
- the compound promotes the reaction [Cisplatin results in increased expression of LCN2 mRNA] (PMID 24001450)
- the compound inhibits the reaction [SLC22A2 protein results in increased uptake of Metformin] (PMID 24001450)
- the compound inhibits the reaction [SLC47A1 protein results in increased uptake of Metformin] (PMID 24001450)
- SLC47A1 gene mutant form results in decreased susceptibility to the compound (PMID 24001450)

Effects on cell and tissue processes:
- the compound results in increased apoptotic nuclear changes, in Melanocytes, Cell Line, Tumor (PMID 34654991)
- the compound promotes the reaction [[Diclofenac affects creatinine metabolic process] which results in increased abundance of Creatinine], in Serum (PMID 31332906)
- the compound affects cytoplasmic microtubule organization, in Melanocytes, Cell Line, Tumor (PMID 34654991)
- mangiferin inhibits the reaction [the compound results in decreased defecation rhythm], in Gastrointestinal Tract (PMID 22783044)
- the compound results in decreased defecation rhythm, in Gastrointestinal Tract (PMID 22783044)
- [the compound co-treated with Diclofenac] results in decreased glutathione biosynthetic process, in Kidney (PMID 31332906)
- [[the compound co-treated with Diclofenac] results in decreased glutathione biosynthetic process] which results in decreased abundance of Glutathione, in Kidney (PMID 31332906)
- the compound promotes the reaction [[Diclofenac results in increased lipid catabolic process] which results in increased abundance of Malondialdehyde], in Kidney (PMID 31332906)
- the compound promotes the reaction [Diclofenac results in increased mononuclear cell migration], in Kidney (PMID 31332906)
- the compound promotes the reaction [Paclitaxel results in increased negative regulation of cell population proliferation], in Melanocytes, Cell Line, Tumor (PMID 34654991)
- the compound results in increased negative regulation of cell population proliferation, in Melanocytes, Cell Line, Tumor (PMID 34654991)
- the compound promotes the reaction [Paclitaxel results in increased negative regulation of mitochondrial membrane potential], in Melanocytes, Cell Line, Tumor (PMID 34654991)
- the compound results in increased negative regulation of mitochondrial membrane potential, in Melanocytes, Cell Line, Tumor (PMID 34654991)
- [the compound results in increased regulation of cellular response to drug] which results in increased positive regulation of apoptotic process, in Melanocytes, Cell Line, Tumor (PMID 34654991)
- [the compound results in increased regulation of cellular response to drug] which results in increased positive regulation of cytosolic calcium ion concentration, in Melanocytes, Cell Line, Tumor (PMID 34654991)
- [Paclitaxel co-treated with the compound] results in increased positive regulation of ERK1 and ERK2 cascade, in Melanocytes, Cell Line, Tumor (PMID 34654991)
- the compound results in increased regulation of cellular response to drug, in Melanocytes, Cell Line, Tumor (PMID 34654991)
- the compound inhibits the reaction [5,7-dimethoxycoumarin inhibits the reaction [Vincristine results in increased sensory perception of pain]], in Tail (PMID 37920212)
- the compound promotes the reaction [Diclofenac results in decreased superoxide dismutase activity], in Kidney (PMID 31332906)
- the compound promotes the reaction [[Diclofenac results in increased urea cycle] which results in increased abundance of Urea], in Serum (PMID 31332906)

Compound: Ondansetron (MeSH D017294)
